Relations of Homo sapiens ZSCAN1 in Comparative Toxicogenomics Database, through Pathway Commons

ZSCAN1 is affected by Aflatoxin B2 alpha [PMID 30157460]; acrylamide [PMID 32763439]; aflatoxin B1 [PMID 30157460]; benzo[a]pyrene [PMID 27901495, 30157460]; benzo[e]pyrene [PMID 30157460]; methapyrilene [PMID 30157460]; triclosan [PMID 30510588]; valproic acid [PMID 29154799].